Pathway: fatty acid beta-oxidation
Organism: Shewanella pealeana (strain ATCC 700345 / ANG-SQ1)

Class: Lipid metabolism

Member: Fatty acid oxidation complex subunit alpha, gene fadB (Spea_0018), UniProt A8GYG0, EC 4.2.1.17, 5.1.2.3, 5.3.3.8, 1.1.1.35
  a (3S)-3-hydroxyacyl-CoA + NAD(+) = a 3-oxoacyl-CoA + NADH + H(+) [RHEA:22432]
  a (3S)-3-hydroxyacyl-CoA = a (2E)-enoyl-CoA + H2O [RHEA:16105]
  a 4-saturated-(3S)-3-hydroxyacyl-CoA = a (3E)-enoyl-CoA + H2O [RHEA:20724]
  (3S)-3-hydroxybutanoyl-CoA = (3R)-3-hydroxybutanoyl-CoA [RHEA:21760]
  a (3Z)-enoyl-CoA = a 4-saturated (2E)-enoyl-CoA [RHEA:45900]
  a (3E)-enoyl-CoA = a 4-saturated (2E)-enoyl-CoA [RHEA:45228]
  Evidence for the pathway: by sequence model
Member: 3-ketoacyl-CoA thiolase, gene fadI (Spea_2599), UniProt A8H5T2, EC 2.3.1.16
  an acyl-CoA + acetyl-CoA = a 3-oxoacyl-CoA + CoA [RHEA:21564]
  Location: Cytoplasm
  Function: Catalyzes the final step of fatty acid oxidation in which acetyl-CoA is released and the CoA ester of a fatty acid two carbons shorter is formed.
  Evidence for the pathway: by sequence model
